MNXR154221: Exchange reaction for acetaminophen-glucuronide-conjugate in portal blood

Reaction: acetaminophen O-beta-D-glucosiduronic acid (MNXM490961) [side 1] = acetaminophen O-beta-D-glucosiduronic acid (MNXM490961) [side 2]
Mass and charge balanced. Transport between compartments.
Compounds:
- acetaminophen O-beta-D-glucosiduronic acid (MNXM490961; chebi:32636), C14H17NO8, charge 0, SMILES CC(=O)NC1=CC=C(O[C@@H]2O[C@H](C(=O)O)[C@@H](O)[C@H](O)[C@H]2O)C=C1

The same reaction in each source database:
- BiGG ACMPGLUitr: Acetaminophen glucuronide [cytosol] = Acetaminophen glucuronide [endoplasmic reticulum]
- BiGG EX_acmpglu_e (Exchange reaction for acetaminophen-glucuronide-conjugate in portal blood): Acetaminophen glucuronide [model boundary] = Acetaminophen glucuronide [extracellular]
- VMH ACMPGLUitr: Acetaminophen glucuronide [endoplasmic reticulum] => Acetaminophen glucuronide [cytosol]
- VMH ACMPGLUt: Acetaminophen glucuronide [extracellular] => Acetaminophen glucuronide [cytosol]
- VMH ACMPGLUtex: Acetaminophen glucuronide [extracellular] => Acetaminophen glucuronide [periplasm]
